Carbazoles
Homo sapiens, Comparative Toxicogenomics Database, MeSH D002227

Interactions in context:
- Carbazoles analog binds to and affects the activity of CNR1 protein (PMID 29963207)
- Carbazoles analog binds to and results in increased activity of CNR1 protein (PMID 29963207)
- ERCC6 protein affects the susceptibility to Carbazoles (PMID 22280988)
- XPC protein affects the susceptibility to Carbazoles (PMID 22280988)
